MNXR203786: reaction in the MetaNetX namespace

Reaction: AH2 (MNXM1105763) + 3,3',5'-triiodothyronamine (MNXM8089) = iodide (MNXM1371248) + A (MNXM35) + 3,3'-diiodothyronamine (MNXM6770)
Not balanced or not checked.
Compounds:
- AH2 (MNXM1105763; chebi:17499), H4*, charge 0, SMILES [H][*]([H])([H])[H]
- 3,3',5'-triiodothyronamine (MNXM8089; chebi:233343), C14H13I3NO2, charge 1, SMILES [NH3+]CCC1=CC(I)=C(OC2=CC(I)=C(O)C(I)=C2)C=C1
- iodide (MNXM1371248; chebi:16382), I, charge -1, SMILES [I-]
- A (MNXM35; chebi:13193), H4*, charge 0, SMILES [H][*]([H])([H])[H]
- 3,3'-diiodothyronamine (MNXM6770; chebi:233341), C14H14I2NO2, charge 1, SMILES [NH3+]CCC1=CC(I)=C(OC2=CC=C(O)C(I)=C2)C=C1

The same reaction in each source database:
- Rhea 83795: 3,3'-diiodothyronamine + iodide + A + H(+) = 3,3',5'-triiodothyronamine + AH2
